MNXR156225: CDP-ethanolamine: diacylglycerol ethanolamine phosphotransferase (16:1(9Z)/18:2(9Z,12Z))

Reaction: 1,2-Diacyl-sn-glycerol(16:1(9Z)/18:2(9Z,12Z)) (MNXM1091525) + CDP-ethanolamine (MNXM1103456) = Phosphatidylethanolamine(16:1(9Z)/18:2(9Z,12Z)) (MNXM1093859) + CMP (MNXM1103302)
Not balanced or not checked.

The same reaction in each source database:
- BiGG ETHAPT_HDE_LNA_c (CDP-ethanolamine: diacylglycerol ethanolamine phosphotransferase (16:1(9Z)/18:2(9Z,12Z))): CMP C9H12N3O8P + H+ + Phosphatidylethanolamine(16:1(9Z)/18:2(9Z,12Z)) = CDPethanolamine C11H19N4O11P2 + 1,2-Diacyl-sn-glycerol(16:1(9Z)/18:2(9Z,12Z))
